# mitochondrial distribution and morphology protein 30
KEGG ortholog K15070
Symbol: MDM30

Functional classification
KEGG Orthology (KO) > Brite Hierarchies > Protein families: genetic information processing > Ubiquitin system
KEGG Orthology (KO) > Brite Hierarchies > Protein families: genetic information processing > Mitochondrial biogenesis
Ubiquitin system > Ubiquitin ligases (E3) > Multi subunit Ring-finger type E3 > SCF complex > Target recognizing subunit (F-box)
Mitochondrial biogenesis > Mitochondrial quality control factors > Mitochondrial dynamics > Fission and Fusion factors

Genes in model organisms
Saccharomyces cerevisiae (budding yeast): MDM30

References
Durr M et al. Nonredundant roles of mitochondria-associated F-box proteins Mfb1 and Mdm30 in maintenance of mitochondrial morphology in yeast. Mol Biol Cell 17:3745-55 (2006) doi:10.1091/mbc.E06-01-0053
Escobar-Henriques M et al. Regulation of mitochondrial fusion by the F-box protein Mdm30 involves proteasome-independent turnover of Fzo1. J Cell Biol 173:645-50 (2006) doi:10.1083/jcb.200512079
